MAF2 complex
Homo sapiens, CORUM

Synonyms: MRG15-associated factors 2
Functions: nucleus; protein acetylation; positive regulation of DNA-templated transcription; cellular senescence
Cell line: EJ cells; CMV-MJ-Hel 1 cells
Purification: anti bait coimmunoprecipitation; cosedimentation through density gradient
Reference: PMID 12397079

Subunits (2):
- MORF4L1 (mortality factor 4 like 1): Mortality factor 4-like protein 1
- KAT8 (lysine acetyltransferase 8): Histone acetyltransferase KAT8
